ENO1 (Homo sapiens): relations recorded in PhosphoSitePlus

ENO1 has its phosphorylation controlled by ULK1 [PMID 22115753, 22617229, 27153534].